# Dichlorvos
Organism: Homo sapiens

Receptors in cell-cell communication lists:
1. ESR1 (Estrogen receptor): listed by MetaLinksDB; metabolite inhibition; score 700